Regulated operon: fabHB
Organism: Bacillus subtilis 168
Source: DBTBS 4.1

Genes
Genes Synonyms Direction Genome position Function COG ID
fabHB yhfB - 1092770..1093747 COG0332I

Operon evidence: Genome analysis
Reference: Schujman GE, et al. (2003)

Promoters

Binding factor Regulation Location Absolute position Binding seq.(cis-element) Experimental evidence
YlpC Negative ND 1093778..1093840 TATCTACACTTCTCTTTTTTTGTAAAAAAACCTTCTTTTTAGTACCAGATACTAATATCTAGT Schujman GE, et al. (2003): DB RG AR

Terminator

Terminator sequence Absolute position Position from stop codon Free energy [kcal/mol] Downstream of
GGGGGATGTAACAAAAAAAGAACTTGTTTCCAAGGAAACAAGTTCTTTTTCTTTATGAAG
                   >>>>>>>>>>>    <<<<<<<<<<<
1092736..1092761
9..34
-15.5
fabHB
